XMP biosynthesis via salvage pathway in Desulfotalea psychrophila (strain LSv54 / DSM 12343)

Class: Purine metabolism

Sub-pathway: XMP from xanthine
Step 1 of 1: Xanthine-guanine phosphoribosyltransferase, gene gpt (DP0680), UniProt Q6AQG4, EC 2.4.2.-, 2.4.2.22
  guanine + 5-phospho-alpha-D-ribose 1-diphosphate => GMP + diphosphate [RHEA:25424]
  xanthine + 5-phospho-alpha-D-ribose 1-diphosphate => XMP + diphosphate [RHEA:10800]
  hypoxanthine + 5-phospho-alpha-D-ribose 1-diphosphate => IMP + diphosphate [RHEA:17973]
  Cofactors: Mg(2+)
  Location: Cell inner membrane; Peripheral membrane protein
  Function: Purine salvage pathway enzyme that catalyzes the transfer of the ribosyl-5-phosphate group from 5-phospho-alpha-D-ribose 1-diphosphate (PRPP) to the N9 position of the 6-oxopurines guanine and xanthine to form the corresponding ribonucleotides GMP (guanosine 5'-monophosphate) and XMP (xanthosine 5'-monophosphate), with the release of PPi. To a lesser extent, also acts on hypoxanthine.
  Evidence for the pathway: by sequence model
